TSH (cpd01418) in ModelSEED biochemistry

formula C27H50N9O10S2, charge 1, mass 724.0; SMILES [NH3+][C@@H](CCC(=O)N[C@@H](CS)C(=O)NCC(=O)NCCCC[NH2+]CCCNC(=O)CNC(=O)[C@H](CS)NC(=O)CC[C@H]([NH3+])C(=O)[O-])C(=O)[O-]; InChIKey PHDOXVGRXXAYEB-VJANTYMQSA-O

Synonyms: (2S,7R,26R,31S)-2,31-diazaniumyl-5,8,11,22,25,28-hexaoxo-7,26-bis(sulfanylmethyl)-6,9,12,21,24,27-hexaaza-16-azoniadotriacontane-1,32-dioate; N1,N8-bis(glutathion-S-yl)spermidine; N1,N8-Bis(gamma-L-glutamyl-L-cysteinyl-glycyl)spermidine; N1,N8-Bis(glutathionyl)spermidine; N1,N8-Bis-(gamma-L-glutamyl-L-cysteinyl-glycyl)-spermidine; N1,N8-Bis-(glutathionyl)spermidine; N1,N8-bis(glutathionyl)spermidine; N1,N8-bis-(gamma-L-glutamyl-L-cysteinyl-glycyl)-spermidine

KEGG C02090; MetaCyc TRYPANOTHIONE; ChEBI 58290

Formed in:
- ATP + GSH + Glutathionylspermidine => ADP + Phosphate + H+ + TSH (rxn02706, EC 6.3.1.9)
- H2O + TSST + 2'-Deoxyribonucleoside diphosphate <=> TSH + Ribonucleoside diphosphate (rxn12054, EC 1.17.4.1)
Consumed in:
- NADP + TSH <=> NADPH + H+ + TSST (rxn02705, EC 1.8.1.12)
- H2O + TSH <=> GSH + Glutathionylspermidine (rxn12040, EC 3.5.1.-)
- Dehydroascorbate + TSH <=> L-Ascorbate + H+ + TSST (rxn12048)
- TSH + Tryparedoxin disulfide <=> 2 H+ + TSST + Tryparedoxin (rxn12051)
- TSH + ROOH <=> H2O + TSST + ROH (rxn12052, EC 1.11.1.15)
- H+ + TSH + Arsenite <=> 2 H2O + arsenic trypanothione (rxn57132)